Organism: Staphylococcus haemolyticus (strain JCSC1435)

Sub-pathway: biotin from 7,8-diaminononanoate
Step 2 of 2: Biotin synthase, gene bioB (SH0269), UniProt Q4L9U7, EC 2.8.1.6
  (4R,5S)-dethiobiotin + (sulfur carrier)-SH + 2 reduced [2Fe-2S]-[ferredoxin] + 2 S-adenosyl-L-methionine = (sulfur carrier)-H + biotin + 2 5'-deoxyadenosine + 2 L-methionine + 2 oxidized [2Fe-2S]-[ferredoxin] [RHEA:22060]
  Cofactors: [4Fe-4S] cluster, [2Fe-2S] cluster
  Evidence for the pathway: by sequence model

Pathway: biotin biosynthesis (cofactor biosynthesis) in Staphylococcus haemolyticus (strain JCSC1435).
